SLC16A1 (Homo sapiens): relations recorded in Comparative Toxicogenomics Database
This database curates links between chemicals and genes. Its gene-to-gene pairs are inferred by rule, often only because both genes are linked to the same chemical, so the cited papers may not show a direct effect.

SLC16A1 catalyses a step that follows the step catalysed by CTSLP8 [PMID 11785685, 15804185, 25719685, 34510316]; DEK [PMID 11785685, 15804185, 25719685, 28558019]; G3BP1 [PMID 11785685, 15804185, 25719685, 35945655]; NR1I3 [PMID 11785685, 15804185, 25719685, 32428594]; PKM [PMID 11785685, 15804185, 22574221, 25719685]; YWHAZ [PMID 11785685, 15804185, 25719685, 35945655].
SLC16A1 changes the state of AIFM1 [PMID 15781658, 19023563]; BCL2 [PMID 15173093, 17976262, 19023563, 19239227, 26088127]; BID [PMID 15173093, 15781658, 19023563]; BIRC5 [PMID 17976262, 19239227, 26088127]; CASP3 [PMID 12893773, 15173093, 15177505, 15213223, 19023563, 20346929 and 2 more]; CASP8 [PMID 12893773, 19023563]; CASP9 [PMID 12893773, 19023563]; CCL2 [PMID 17976262, 19239227, 36416909]; CCL3 [PMID 17976262, 19239227, 36416909]; CCNA1 [PMID 17698632, 19023563]; CCND1 [PMID 10403840, 17976262, 19239227]; CDK4 [PMID 10403840, 17976262, 19239227]; CDKN1A [PMID 15173093, 19023563]; CDKN1B [PMID 15173093, 19023563]; CFTR [PMID 15304546, 19023563]; CXCL8 [PMID 17976262, 19023563, 19239227, 25053413, 36416909]; CYCS [PMID 15781658, 19023563]; HSPA8 [PMID 15304546, 19023563]; IFNG [PMID 11024006, 19023563]; IL10 [PMID 11024006, 19023563]; IL12A [PMID 11024006, 19023563]; IL12B [PMID 11024006, 17976262, 19023563, 19239227, 36416909]; IL1A [PMID 12781210, 17976262, 19239227]; IL1B [PMID 19023563, 25053413]; IL2 [PMID 11024006, 19023563].
SLC16A1 changes the state of IL4 [PMID 11024006, 19023563]; IL6 [PMID 19023563, 25053413]; MECP2 [PMID 17698632, 19023563]; NOS2 [PMID 17976262, 19239227, 26088127]; PARP1 [PMID 17431121, 19023563]; PF4 [PMID 17976262, 19239227, 22273509]; PML [PMID 12130515, 19023563]; PTK2 [PMID 15173093, 15177505, 15213223, 15781658, 19023563, 19116882 and 1 more]; RARA [PMID 12130515, 19023563]; SLC15A1 [PMID 17976262, 19239227, 21147219]; STAT3 [PMID 17976262, 19239227, 26088127]; TNF [PMID 17976262, 19023563, 19239227, 25053413, 36416909].
SLC16A1 has its expression controlled by ATG4B; EGF [PMID 24758408]; FGF2 [PMID 37664457]; MYC; NOG [PMID 27188386]; PPARA [PMID 16197558].
SLC16A1 has its state changed by CTSLP8 [PMID 29851333, 34510316]; DEK [PMID 28558019, 29851333]; G3BP1 [PMID 29851333, 35945655]; NR1I3 [PMID 29851333, 32428594]; PKM [PMID 22574221, 29851333]; YWHAZ [PMID 29851333, 35945655].
SLC16A1 is affected by (S)-naringenin [PMID 17976262]; 17beta-estradiol [PMID 19619570, 23019147, 24758408, 31614463, 32145629]; 2,3,7,8-tetrachlorodibenzodioxine [PMID 19619570, 19684285]; 2,4-dinitrophenol [PMID 15804185]; 2-deoxy-D-glucose [PMID 36336208]; 2-oxobutanoic acid [PMID 19023563]; 3,4-methylenedioxymethamphetamine [PMID 19023563, 20188158]; 3-methyladenine [PMID 36336208]; 4,4'-sulfonyldiphenol [PMID 34186270]; 5-Nitro-2-(3-phenylpropylamino)benzoic acid [PMID 19023563]; 5-aza-2'-deoxycytidine [PMID 17630775, 20678512]; 5-fluorouracil [PMID 16709241]; 9-cis-retinoic acid [PMID 15982314]; Bisphenol B [PMID 34186270]; Clofop [PMID 16197558]; Delta(9)-tetrahydrocannabinol [PMID 19023563]; Dithiothreitol [PMID 15804185]; FR900359 [PMID 37730182]; Lactic Acid [PMID 19023563, 36336208]; N-ethylmaleimide [PMID 15804185]; Resveratrol [PMID 23557933]; acetaldehyde [PMID 19023563]; acetate ester [PMID 19023563]; acetylsalicylic acid [PMID 11906190, 19023563]; all-trans-4-oxoretinoic acid [PMID 15982314].
SLC16A1 is affected by all-trans-retinoic acid [PMID 15498508, 15982314, 33167477]; aristolochic acid A [PMID 33212167]; benzo[a]pyrene [PMID 27901495]; benzoic acid [PMID 15804185]; bisphenol A [PMID 20678512, 27364615, 30816183, 31601247, 32528016, 34186270 and 2 more]; cadmium atom [PMID 23369406, 35301059, 36336208]; caffeine [PMID 19023563, 35688186]; cisplatin [PMID 21858171, 30871063]; cycloheximide [PMID 19684285]; cyclosporin A [PMID 20106945, 21865292, 25562108]; daidzein [PMID 27424125]; daidzein 7-O-beta-D-glucoside [PMID 27424125]; dorsomorphin [PMID 27188386]; doxorubicin [PMID 29803840]; entinostat [PMID 26272509, 27188386]; ethyl methanesulfonate [PMID 23649840]; folic acid [PMID 20465997]; formaldehyde [PMID 23649840]; formic acid; geldanamycin [PMID 26705709]; genistein [PMID 15901920, 26865667, 27424125]; genistein 7-O-beta-D-glucoside [PMID 27424125]; glycitein [PMID 27424125]; glycitin [PMID 27424125]; hydrogen peroxide [PMID 20044591].
SLC16A1 is affected by indometacin [PMID 16984733, 19023563]; isotretinoin [PMID 15982314]; ivermectin [PMID 32959892]; kaempferol [PMID 25719685]; methyl methanesulfonate [PMID 23649840]; methylmercury chloride [PMID 23179753, 27188386]; morin [PMID 17976262]; motexafin gadolinium [PMID 16357179]; nickel atom [PMID 24768652]; ouabain [PMID 15804185]; p-chloromercuribenzenesulfonic acid [PMID 15804185]; p-chloromercuribenzoic acid [PMID 15804185, 19023563]; panobinostat [PMID 26272509, 27188386]; paracetamol [PMID 29067470]; perfluorononanoic acid [PMID 32588087]; piroxicam [PMID 21858171]; potassium chromate [PMID 22714537]; pyruvic acid [PMID 15804185, 19023563]; quercetin [PMID 17976262]; ribonucleotide; salicylic acid [PMID 15804185]; silibinin [PMID 17976262]; sodium arsenite [PMID 12760830, 17879257, 28595984, 34032870]; sodium azide [PMID 15804185]; sunitinib [PMID 31533062].
SLC16A1 is affected by tamibarotene [PMID 15498508]; theophylline [PMID 19023563]; thimerosal [PMID 27188386]; trichostatin A [PMID 20678512, 24935251, 26272509, 27188386]; valproic acid [PMID 23179753, 25979313, 26272509, 27188386, 29154799]; zidovudine [PMID 24292225]; zinc acetate [PMID 16357179]; zoledronic acid [PMID 20977926].